MNXR95106: 6-thioinosine 5'-monophosphate:NAD oxidoreductase

Reaction: NADH + 6-Thioxanthine 5'-monophosphate = H(+) + 6-thio-IMP + NAD(+) + H2O
Mass and charge balanced.
Compounds:
- NADH (MNXM10; chebi:57945), C21H27N7O14P2, charge -2, SMILES NC(=O)C1=CN([C@@H]2O[C@H](COP(=O)([O-])OP(=O)([O-])OC[C@H]3O[C@@H](N4C=NC5=C4N=CN=C5N)[C@H](O)[C@@H]3O)[C@@H](O)[C@H]2O)C=CC1
- 6-Thioxanthine 5'-monophosphate (MNXM6955; chebi:80612), C10H13N4O8PS, charge 0, SMILES O=C1NC(=S)C2=C(N1)N([C@@H]1O[C@H](COP(=O)(O)O)[C@@H](O)[C@H]1O)C=N2
- H(+) (MNXM1; mnx:PROTON), H, charge 1, SMILES [H+]
- 6-thio-IMP (MNXM3196; chebi:145875), C10H11N4O7PS, charge -2, SMILES O=P([O-])([O-])OC[C@H]1O[C@@H](N2C=NC3=C2N=CNC3=S)[C@H](O)[C@@H]1O
- NAD(+) (MNXM8; chebi:57540), C21H26N7O14P2, charge -1, SMILES NC(=O)C1=CC=C[N+]([C@@H]2O[C@H](COP(=O)([O-])OP(=O)([O-])OC[C@H]3O[C@@H](N4C=NC5=C4N=CN=C5N)[C@H](O)[C@@H]3O)[C@@H](O)[C@H]2O)=C1
- H2O (WATER; mnx:WATER), H2O, charge 0, SMILES [H]O[H]
EC numbers: 1.1.1.205 (IMP dehydrogenase)

The same reaction in each source database:
- BiGG 6TINS5MPOR (6-thioinosine 5'-monophosphate:NAD oxidoreductase): H+ + Nicotinamide adenine dinucleotide - reduced + 6-Thioxanthine 5'-monophosphate = H2O H2O + Nicotinamide adenine dinucleotide + 6-Thioinosine-5'-monophosphate
- KEGG R08240 (6-thioinosine 5'-monophosphate:NAD+ oxidoreductase): 6-Thioinosine-5'-monophosphate + NAD+ + H2O <=> 6-Thioxanthine 5'-monophosphate + NADH + H+
- ModelSEED rxn11768 (6-thioinosine 5'-monophosphate:NAD+ oxidoreductase; R08240): H2O + NAD + 6-Thioinosine 5'-monophosphate = NADH + H+ + 6-Thioxanthine 5'-monophosphate
